Left side:
- fusidate (inside): CHEBI:71321; formula C31H47O6, charge -1; SMILES CC(=O)O[C@H]1C[C@@]2(C)[C@@H](C[C@@H](O)[C@H]3[C@@]4(C)CC[C@@H](O)[C@@H](C)[C@@H]4CC[C@@]32C)/C1=C(\CCC=C(C)C)C(=O)[O-]
Right side:
- fusidate (outside): CHEBI:71321; formula C31H47O6, charge -1; SMILES CC(=O)O[C@H]1C[C@@]2(C)[C@@H](C[C@@H](O)[C@H]3[C@@]4(C)CC[C@@H](O)[C@@H](C)[C@@H]4CC[C@@]32C)/C1=C(\CCC=C(C)C)C(=O)[O-]
Reaction SMILES (left to right): [H][C@@]12[C@H](O)C[C@@]3([H])/C(=C(\CCC=C(C)C)C(=O)[O-])[C@@H](OC(C)=O)C[C@]3(C)[C@@]1(C)CC[C@@]1([H])[C@H](C)[C@H](O)CC[C@]21C>>[H][C@@]12[C@H](O)C[C@@]3([H])/C(=C(\CCC=C(C)C)C(=O)[O-])[C@@H](OC(C)=O)C[C@]3(C)[C@@]1(C)CC[C@@]1([H])[C@H](C)[C@H](O)CC[C@]21C
Status: approved, transport across a membrane, chemically balanced.

These participants make up RHEA:35103: fusidate(in) = fusidate(out)
